IlvBN operon leader peptide (ivbL, b3672, UniProt P03061)

Organism: Escherichia coli K-12 MG1655
General function: valine biosynthetic process
Specific function: This protein is involved in control of the biosynthesis of isoleucine, leucine, and valine.

Gene Ontology:
Function: valine biosynthetic process